Organism: Lactobacillaceae
Source: RegPrecise 3
Regulator type: RNA regulatory element
Genomes: Leuconostoc mesenteroides subsp. mesenteroides ATCC 8293 (3 genes); Oenococcus oeni PSU-1 (3 genes); Lactobacillus plantarum WCFS1 (3 genes); Lactobacillus johnsonii NCC 533 (3 genes); Lactobacillus acidophilus NCFM (3 genes); Pediococcus pentosaceus ATCC 25745 (3 genes); Lactobacillus sakei subsp. sakei 23K (3 genes); Lactobacillus delbrueckii subsp. bulgaricus ATCC BAA-365 (3 genes); Lactobacillus casei ATCC 334 (3 genes); Lactobacillus fermentum IFO 3956 (3 genes); Lactobacillus salivarius subsp. salivarius UCC118 (3 genes); Lactobacillus brevis ATCC 367 (3 genes); Lactobacillus helveticus DPC 4571 (3 genes); Lactobacillus reuteri JCM 1112 (3 genes); Lactobacillus rhamnosus GG (3 genes)

Regulated gene orthologs, most conserved first:
- infC (Translation initiation factor 3): 15 of 15 genomes (LEUM_1443, OEOE_1280, lp_1515, LJ1641, LBA1538, PEPE_0699, LSA1398, LBUL_1398, LSEI_1699, LAF_1311, LSL_0495, LVIS_1035, lhv_1598, LAR_1175, LGG_01747)
- rpmI (LSU ribosomal protein L35p): 15 of 15 genomes (LEUM_1442, OEOE_1279, lp_1516, LJ1640b, LBA1537, PEPE_0700, LSA1397, LBUL_1397, LSEI_1698, LAF_1310, LSL_0496, LVIS_1034, lhv_1597, LAR_1174, LGG_01746)
- rplT (LSU ribosomal protein L20p): 15 of 15 genomes (LEUM_1441, OEOE_1278, lp_1517, LJ1640, LBA1536, PEPE_0701, LSA1396, LBUL_1396, LSEI_1697, LAF_1309, LSL_0497, LVIS_1033, lhv_1596, LAR_1173, LGG_01745)

Regulog: L20_leader - Lactobacillaceae
Biological process: Ribosome biogenesis
Regulator family: RF00558
